# interleukin 8
KEGG ortholog K10030
Symbol: IL8, CXCL8

Pathways
* Cytokine-cytokine receptor interaction (map04060)
* Viral protein interaction with cytokine and cytokine receptor (map04061)
* Chemokine signaling pathway (map04062)
* NF-kappa B signaling pathway (map04064)
* Phospholipase D signaling pathway (map04072)
* Cellular senescence (map04218)
* Toll-like receptor signaling pathway (map04620)
* NOD-like receptor signaling pathway (map04621)
* RIG-I-like receptor signaling pathway (map04622)
* IL-17 signaling pathway (map04657)
* Non-alcoholic fatty liver disease (map04932)
* AGE-RAGE signaling pathway in diabetic complications (map04933)
* Alcoholic liver disease (map04936)
* Epithelial cell signaling in Helicobacter pylori infection (map05120)
* Pathogenic Escherichia coli infection (map05130)
* Shigellosis (map05131)
* Salmonella infection (map05132)
* Pertussis (map05133)
* Legionellosis (map05134)
* Yersinia infection (map05135)
* Chagas disease (map05142)
* Malaria (map05144)
* Amoebiasis (map05146)
* Hepatitis B (map05161)
* Human cytomegalovirus infection (map05163)
* Influenza A (map05164)
* Kaposi sarcoma-associated herpesvirus infection (map05167)
* Coronavirus disease - COVID-19 (map05171)
* Pathways in cancer (map05200)
* Transcriptional misregulation in cancer (map05202)
* Bladder cancer (map05219)
* Rheumatoid arthritis (map05323)
* Lipid and atherosclerosis (map05417)

Functional classification
* KEGG Orthology (KO) > Brite Hierarchies > Protein families: signaling and cellular processes > Cytokines and neuropeptides
* KEGG Orthology (KO) > Brite Hierarchies > Protein families: signaling and cellular processes > Glycosaminoglycan binding proteins
* Cytokines and neuropeptides > Cytokines > Chemokines
* Glycosaminoglycan binding proteins > Heparan sulfate / Heparin > Chemokines

Genes in model organisms
* Homo sapiens (human): CXCL8
* Danio rerio (zebrafish): cxcl8a, cxcl8b.3, cxcl19

Cross-references
* GO: 0005153

References
* Baggiolini M and Clark-Lewis I. Interleukin-8, a chemotactic and inflammatory cytokine. FEBS Lett 307:97-101 (1992) PMID:1639201
